NAD(+) biosynthesis in Mycobacterium bovis (strain BCG / Tokyo 172 / ATCC 35737 / TMC 1019)

Class: Cofactor biosynthesis

Sub-pathway: quinolinate from iminoaspartate
Step 1 of 1: Quinolinate synthase, gene nadA (JTY_1607), UniProt C1ANL6, EC 2.5.1.72
  iminosuccinate + dihydroxyacetone phosphate => quinolinate + phosphate + 2 H2O + H(+) [RHEA:25888]
  Cofactors: [4Fe-4S] cluster
  Location: Cytoplasm
  Function: Catalyzes the condensation of iminoaspartate with dihydroxyacetone phosphate to form quinolinate.
  Evidence for the pathway: by sequence model
